# (Gal)2 (Gal6Me)1 (L3,6-Anhydro-Gal)3
KEGG glycan G06199

Properties
  Mass: 950.9
  Composition: (Gal)2 (Gal6Me)1 (L3,6-Anhydro-Gal)3

Cross-references
  CCSD
  GlyTouCan: G80372OG
  JCGGDB: JCGG-STR012260
